Biosynthesis of bartoloside B, bartoloside C, bartoloside D in Synechocystis salina LEGE 06155

Organism: Synechocystis salina LEGE 06155 (NCBI taxon 945782)
Biosynthetic class: other
Locus: KR059027.1
Annotation: completeness unknown, quality questionable.

Compounds
- bartoloside B: C44H76Cl2O10, 834.4816 Da; SMILES CCCCCCCCCC(Cl)CCCCCc2cc(OC1O[C@H](C)[C@@H](O)[C@H](O)[C@@H]1O)c(CCCCCC(Cl)CCCCCC)c(O)c2C3OC[C@H](O)[C@@H](O)[C@@H]3O; structure evidence: NMR [doi:10.1002/anie.201503186]; database ids cyanometdb:CyanoMetDB_2217, lotus:Q105246007, pubchem:145720603
- bartoloside C: C44H77ClO10, 800.5205 Da; SMILES CCCCCCCCCCCCc2c(O)c(C1OC[C@H](O)[C@@H](O)[C@@H]1O)c(CCCCCC(Cl)CCCCCCCCC)cc2OC3O[C@H](C)[C@@H](O)[C@H](O)[C@@H]3O; structure evidence: NMR [doi:10.1002/anie.201503186]; database ids pubchem:145720604, cyanometdb:CyanoMetDB_2218
- bartoloside D: C44H75Cl3O10, 868.4426 Da; SMILES CCCCCCCCCC(Cl)CCCCCc2c(Cl)c(OC1O[C@H](C)[C@@H](O)[C@H](O)[C@@H]1O)c(CCCCCC(Cl)CCCCCC)c(O)c2C3OC[C@H](O)[C@@H](O)[C@@H]3O; structure evidence: NMR [doi:10.1002/anie.201503186]; database ids pubchem:145720605, cyanometdb:CyanoMetDB_2219

Genes, in cluster order
- brtA (AKV71846.1): glycosyltransferase. predicted role: biosynthetic, additional; domains Glycos_transf_1
- brtB (AKV71847.1): haemolysin-type calcium-binding repeat
- brtC (AKV71848.1): dialkylresorcinol condensing enzyme (aromatase)
- brtD (AKV71849.1): dialkylresorcinol condensing enzyme (ketosynthase). predicted role: biosynthetic; domains DarB
- brtE (AKV71850.1): glycosyltransferase. predicted role: biosynthetic, additional; domains MGT
- brtF (AKV71851.1): glycosyltransferase. predicted role: biosynthetic, additional; domains MGT
- brtH (AKV71852.1): DevB family protein. predicted role: transport
- AKV71853.1: DevC family protein
- brtI (AKV71854.1): DevA family protein. predicted role: transport
- brtK (AKV71855.1): hypothetical protein
- AKV71856.1: hypothetical protein

References: PMID 26235728, doi:10.1002/anie.201503186